A biochemical reaction

Equation:
9beta-Pimara-7,15-dien-19-al + Oxygen + [Reduced NADPH---hemoprotein reductase] <=> 9beta-Pimara-7,15-dien-19-oate + [Oxidized NADPH---hemoprotein reductase] + H2O

Compounds:
- H2O (C00001, H2O)
- Oxygen (C00007, O2)
- [Reduced NADPH---hemoprotein reductase] (C03024)
- [Oxidized NADPH---hemoprotein reductase] (C03161)
- 9beta-Pimara-7,15-dien-19-al (C20148, C20H30O)
- 9beta-Pimara-7,15-dien-19-oate (C20149, C20H30O2)

Substrate-product pairs:
- 9beta-Pimara-7,15-dien-19-al / 9beta-Pimara-7,15-dien-19-oate (RC01563)

This reaction is 9beta-pimara-7,15-dien-19-al,[reduced NADPH---hemoprotein reductase]:oxygen 19-oxidoreductase.
KEGG reaction R09864

Enzymes:
- 9beta-pimara-7,15-diene oxidase (EC 1.14.14.111)

Comment:
- the last step of three-step reaction (see R09865, R09862+R09863+R09864)

Cross-references:
- RHEA: 31966
